Enzyme: PRKCI (protein kinase C iota)
Species: Homo sapiens
Database: iPTMnet

Substrates (phosphorylation sites) (13):
- LLGL1 (LLGL scribble cell polarity complex component 1): S659 (neXtProt); PMID 12725730
- LLGL2 (LLGL scribble cell polarity complex component 2): S653 (neXtProt); PMID 12725730
- BAD (BCL2 associated agonist of cell death): S118 (neXtProt); S75 (neXtProt); S99 (neXtProt); S118 (SIGNOR); S75 (SIGNOR); S99 (SIGNOR); PMID 15705582, 21419810
- CDK7 (cyclin dependent kinase 7): T170 (neXtProt); PMID 22021906
- ROCK1 (Rho associated coiled-coil containing protein kinase 1): S1333 (neXtProt); S1341 (neXtProt); T1024 (neXtProt); T1334 (neXtProt); T1337 (neXtProt); PMID 21685893
- EZR (ezrin): T567 (neXtProt); T567 (SIGNOR); PMID 18270268
- GLI1 (GLI family zinc finger 1): S243 (neXtProt); T304 (neXtProt); PMID 23446420
- ECT2 (epithelial cell transforming 2): T359 (neXtProt); T359 (SIGNOR); PMID 21189248
- MARK2 (microtubule affinity regulating kinase 2): T596 (neXtProt); PMID 15324659
- ANXA1 (annexin A1): S27 (HPRD); PMID 2457390
- IRAK1 (interleukin 1 receptor associated kinase 1): T66 (neXtProt); PMID 14684752
- PARD3 (par-3 family cell polarity regulator): S827 (neXtProt); PMID 22579248
- NOS3 (nitric oxide synthase 3): T495 (SIGNOR); PMID 24379783
